# Pnpla5, patatin-like phospholipase domain containing 5 (Mus musculus)

Lipid-related gene in the LIPID MAPS Proteome Database (LMP006558). Gene ID 75772. UniProt Q32LZ8.

Synonyms: 4833426H19Rik; GS2L
Alternate names: patatin-like phospholipase domain-containing protein 5
Map Location: 15 15 E3
EC Number: 3.1.1.-
Function: Lipid hydrolase. {ECO:0000250}.
Similarity: Contains 1 patatin domain. {ECO:0000305}.
GO function: hydrolase activity (IEA)
GO process: lipid catabolic process (IEA)
Domains: Acyl transferase/acyl hydrolase/lysophospholipase; Patatin/Phospholipase A2-related